(R)-3-hydroxybutanoyl-CoA(4-) (Homo sapiens): relations recorded in Recon X
The pairs below are inferred automatically from reactions and complexes. Any citations are for those, not for the pair itself.

(R)-3-hydroxybutanoyl-CoA(4-) is produced from acetoacetyl-CoA(4-) [PMID 10319576, 11111079, 17143551, 17143552]; coenzyme A(4-) [PMID 17442642]; crotonoyl-CoA(4-) [PMID 7558027, 9073515].
(R)-3-hydroxybutanoyl-CoA(4-) is used to produce acetoacetyl-CoA(4-) [PMID 10319576, 11111079, 17143551, 17143552]; coenzyme A(4-) [PMID 17442642]; crotonoyl-CoA(4-) [PMID 7558027, 9073515].
(R)-3-hydroxybutanoyl-CoA(4-) reacts with (R)-carnitine [PMID 17442642].